Possible Homo sapiens genes, matched automatically to the figure's text: PIK3CD, PIK3CA, PIK3CG, CXCR4, PIK3R3, NFKB1, GRK4, GRK3, PIK3R6, REL, GRK7, GRK5, NFKB2, PIK3R5, PIK3R4, CXCL12, GRK2, RELB, GRK6, PIK3CB, GRK1, RELA

Caption: Binding of CXCL12 to CXCR4 activates multiple G-protein-mediated signaling pathways (such as PI3K, MAPKs and NFκB) and induces the release of intracellular Ca2+. These signaling pathways are involved in cell proliferation, migration and survival or apoptosis. Activation of CXCR4 leads to GRK/β-arrestin-mediated receptor desensitization and prevents CXCR4 from further interacting with G proteins. GRK/β-arrestin promotes clathin-dependent endocytosis that is coupled to receptor trafficking, degradation and resensitization. β-arrestin2 may modulate CXCR4-mediated activation of p38 MAPK signaling pathway.
Paper: Multiple roles of chemokine CXCL12 in the central nervous system: A migration from immunology to neurobiology. Meizhang Li, et al. Prog Neurobiol. ;84(2):116-131. PMC2324067, Fig. 1
Pathway figure: Multiple roles of chemokine CXCL12 in the central nervous system: A migration from immunology to neurobiology
